UDP-N-acetylglucosamine 2-epimerase WbpI (wbpI, PA3148)

Organism: Pseudomonas aeruginosa PAO1
Location: Cytoplasmic
General function: polysaccharide biosynthetic process, UDP-N-acetylglucosamine metabolic process, O antigen biosynthetic process
Specific function: UDP-N-acetylglucosamine 2-epimerase activity, UDP-glucuronate 4-epimerase activity

Gene Ontology
Function: UDP-N-acetylglucosamine 2-epimerase activity; UDP-glucuronate 4-epimerase activity
Process: polysaccharide biosynthetic process; UDP-N-acetylglucosamine metabolic process; O antigen biosynthetic process